MNXR202888: reaction in the MetaNetX namespace

Reaction: NADH + 3-oxoeicosanoyl-CoA + H(+) = (3S)-hydroxyeicosanoyl-CoA + NAD(+)
Mass and charge balanced.

The same reaction in each source database:
- Rhea 78731: (3S)-hydroxyeicosanoyl-CoA + NAD(+) = 3-oxoeicosanoyl-CoA + NADH + H(+)
